(Kdo)3-lipid IVA (2-4) 3-deoxy-D-manno-octulosonic acid transferase
Rhea reaction RHEA:28158

Enzyme classification: EC 2.4.99.15, (Kdo)3-lipid IVA (2-4) 3-deoxy-D-manno-octulosonic acid transferase
Equation: alpha-Kdo-(2->8)-alpha-Kdo-(2->4)-alpha-Kdo-(2->6)-lipid IVA (E. coli) + CMP-3-deoxy-beta-D-manno-octulosonate = alpha-Kdo-(2->8)-[alpha-Kdo-(2->4)]-alpha-Kdo-(2->4)-alpha-Kdo-(2->6)-lipid IVA + CMP + H(+)
Left side:
- alpha-Kdo-(2->8)-alpha-Kdo-(2->4)-alpha-Kdo-(2->6)-lipid IVA (E. coli) [α-Kdo-(2→8)-α-Kdo-(2→4)-α-Kdo-(2→6)-lipid IVA(7−)]: CHEBI:86234; formula C92H159N2O44P2, charge -7; SMILES CCCCCCCCCCC[C@@H](O)CC(=O)N[C@H]1[C@H](OC[C@H]2O[C@H](OP(=O)([O-])[O-])[C@H](NC(=O)C[C@H](O)CCCCCCCCCCC)[C@@H](OC(=O)C[C@H](O)CCCCCCCCCCC)[C@@H]2O)O[C@H](CO[C@]2(C(=O)[O-])C[C@@H](O[C@]3(C(=O)[O-])C[C@@H](O)[C@@H](O)[C@@H]([C@H](O)CO[C@]4(C(=O)[O-])C[C@@H](O)[C@@H](O)[C@@H]([C@H](O)CO)O4)O3)[C@@H](O)[C@@H]([C@H](O)CO)O2)[C@@H](OP(=O)([O-])[O-])[C@@H]1OC(=O)C[C@H](O)CCCCCCCCCCC
- CMP-3-deoxy-beta-D-manno-octulosonate [CMP-3-deoxy-β-D-manno-octulosonate(2−)]: CHEBI:85987; formula C17H24N3O15P, charge -2; SMILES Nc1ccn([C@@H]2O[C@H](COP(=O)([O-])O[C@@]3(C(=O)[O-])C[C@@H](O)[C@@H](O)[C@@H]([C@H](O)CO)O3)[C@@H](O)[C@H]2O)c(=O)n1
Right side:
- alpha-Kdo-(2->8)-[alpha-Kdo-(2->4)]-alpha-Kdo-(2->4)-alpha-Kdo-(2->6)-lipid IVA [α-Kdo-(2→8)-[α-Kdo-(2→4)]-α-Kdo-(2→4)-α-Kdo-(2→6)-lipid IVA(8−)]: CHEBI:86236; formula C100H170N2O51P2, charge -8; SMILES CCCCCCCCCCC[C@@H](O)CC(=O)N[C@H]1[C@H](OC[C@H]2O[C@H](OP(=O)([O-])[O-])[C@H](NC(=O)C[C@H](O)CCCCCCCCCCC)[C@@H](OC(=O)C[C@H](O)CCCCCCCCCCC)[C@@H]2O)O[C@H](CO[C@]2(C(=O)[O-])C[C@@H](O[C@]3(C(=O)[O-])C[C@@H](O[C@]4(C(=O)[O-])C[C@@H](O)[C@@H](O)[C@@H]([C@H](O)CO)O4)[C@@H](O)[C@@H]([C@H](O)CO[C@]4(C(=O)[O-])C[C@@H](O)[C@@H](O)[C@@H]([C@H](O)CO)O4)O3)[C@@H](O)[C@@H]([C@H](O)CO)O2)[C@@H](OP(=O)([O-])[O-])[C@@H]1OC(=O)C[C@H](O)CCCCCCCCCCC
- CMP [cytidine 5'-monophosphate(2−)]: CHEBI:60377; formula C9H12N3O8P, charge -2; SMILES Nc1ccn([C@@H]2O[C@H](COP(=O)([O-])[O-])[C@@H](O)[C@H]2O)c(=O)n1
- H(+) [hydron]: CHEBI:15378; formula H, charge 1; SMILES [H+]
Reaction SMILES (left to right): CCCCCCCCCCC[C@@H](O)CC(=O)N[C@H]1[C@H](OC[C@H]2O[C@H](OP(=O)([O-])[O-])[C@H](NC(=O)C[C@H](O)CCCCCCCCCCC)[C@@H](OC(=O)C[C@H](O)CCCCCCCCCCC)[C@@H]2O)O[C@H](CO[C@]2(C(=O)[O-])C[C@@H](O[C@]3(C(=O)[O-])C[C@@H](O)[C@@H](O)[C@@H]([C@H](O)CO[C@]4(C(=O)[O-])C[C@@H](O)[C@@H](O)[C@@H]([C@H](O)CO)O4)O3)[C@@H](O)[C@@H]([C@H](O)CO)O2)[C@@H](OP(=O)([O-])[O-])[C@@H]1OC(=O)C[C@H](O)CCCCCCCCCCC.[H][C@]1([C@H](O)CO)O[C@](OP(=O)([O-])OC[C@H]2O[C@@H](N3C=CC(N)=NC3=O)[C@H](O)[C@@H]2O)(C(=O)[O-])C[C@@H](O)[C@H]1O>>[H][C@]1([C@H](O)CO)O[C@@](OC[C@@H](O)[C@@]2([H])O[C@@](O[C@@H]3C[C@](OC[C@H]4O[C@@H](OC[C@H]5O[C@H](OP(=O)([O-])[O-])[C@H](NC(=O)C[C@H](O)CCCCCCCCCCC)[C@@H](OC(=O)C[C@H](O)CCCCCCCCCCC)[C@@H]5O)[C@H](NC(=O)C[C@H](O)CCCCCCCCCCC)[C@@H](OC(=O)C[C@H](O)CCCCCCCCCCC)[C@@H]4OP(=O)([O-])[O-])(C(=O)[O-])O[C@]([H])([C@H](O)CO)[C@@H]3O)(C(=O)[O-])C[C@@H](O[C@]3(C(=O)[O-])C[C@@H](O)[C@@H](O)[C@@]([H])([C@H](O)CO)O3)[C@H]2O)(C(=O)[O-])C[C@@H](O)[C@H]1O.NC1=NC(=O)N([C@@H]2O[C@H](COP(=O)([O-])[O-])[C@@H](O)[C@H]2O)C=C1.[H+]
Status: approved, chemically balanced.
Cross-references: MetaCyc RXN-11327; KEGG R09765; KEGG R09766
Specific form of: an alpha-Kdo-(2->8)-alpha-Kdo-(2->4)-alpha-Kdo-(2->6)-lipid IVA + CMP-3-deoxy-beta-D-manno-octulosonate = an alpha-Kdo-(2->8)-[alpha-Kdo-(2->4)]-alpha-Kdo-(2->4)-alpha-Kdo-(2->6)-lipid IVA + CMP + H(+) (RHEA:73827)

Enzymes curated in Swiss-Prot (1 proteins, 1 organisms):
- Chlamydophila psittaci (strain ATCC VR-125 / 6BC) (Chlamydia psittaci): waaA, 3-deoxy-D-manno-octulosonic acid transferase (F0T4D1; experimental; PMID:10951204, PMID:7744029)

Literature: PMID:7744029, PMID:10951204
